Harnessing single-cell and spatial omics to advance precision plant bioengineering and synthetic biology
Exploring specialized metabolic pathways in medicinal plants with single-cell and spatial omics. Guo Li, et al. Acta Pharm Sin B. 2026 May;16(5). PMC13198275, F5

Harnessing single-cell and spatial omics to advance precision plant bioengineering and synthetic biology. (A) Cell-type-specific promoter discovery and engineering for spatially controlled gene expression. (B) Discovery of cell-type-specific transcription factors for cell-targeted CRISPR mediated gene editing. (C) Cell-type-specific promoter engineering and compartmentation engineering in plants. (D) Precise lignin pathway engineering in Populus resulted in improved biomass quality and saccharification efficiency. Cell-specific promoter engineering was applied to both vessel and fibre cells. The results demonstrated that selective suppression of lignin biosynthesis in fibre cells alone achieved the desired growth performance. 35S, constitutive expression promoter; LTF1AA, a repressor of lignin biosynthesis; XCP1P, vessel-specific promoter; DUF579-9P, fibre-specific promoter; LMF, lignin-modified fibres; LMV, lignin-modified vessels; NF, normal fibers; NV, normal vessels. (E) Heterologous biosynthesis of artemisinin in tobacco. Overexpression of the AMA pathway in plastid yielded 0.12 mg/g dry weight of artemisinin, whereas integrating MVA genes into chloroplast and AMA genes into the nuclear genome increased production to 0.8 mg/g. AMA, artemisinic acid. (F) AI accelerates the application of single-cell omics in plant bioengineering and synthetic biology by enhancing cell-type classification, multi-omics integration, metabolite annotation, rational design of synthetic circuit and pathway optimization. Created with BioRender.com

Possible Homo sapiens genes, matched automatically to the figure's text: LTF, ACR, TF
